An enzyme

## Reaction
- acetyl-CoA + an N-terminal-L-methionyl-[transmembrane protein] = an N-terminal-Nalpha-acetyl-L-methionyl-[transmembrane protein] + CoA

## Substrates
- acetyl-CoA; N-terminal-L-methionyl-[transmembrane protein]

## Products
- N-terminal-Nalpha-acetyl-L-methionyl-[transmembrane protein]; CoA

Name of this enzyme: N-terminal methionine Nalpha-acetyltransferase NatF
EC 2.3.1.259
Class: Transferases > Acyltransferases > Transferring groups other than aminoacyl groups
Systematic name: acetyl-CoA:N-terminal-Met-Lys/Ser/Val/Leu/Gln/Ile/Tyr/Thr-[transmembrane protein] Met-Nalpha-acetyltransferase
Also called: NAA60 (gene name)

## Comment
- N-terminal-acetylases (NATs) catalyse the covalent attachment of an acetyl moiety from acetyl-CoA to the free alpha-amino group at the N-terminus of a protein. This irreversible modification neutralizes the positive charge at the N-terminus, makes the N-terminal residue larger and more hydrophobic, and prevents its removal by hydrolysis. NatF is found only in higher eukaryotes, and is absent from yeast. Unlike other Nat systems the enzyme is located in the Golgi apparatus. It faces the cytosolic side of intracellular membranes, and specifically acetylates transmembrane proteins whose N termini face the cytosol. NatF targets N-terminal L-methionine residues attached to Lys, Ser, Val, Leu, Gln, Ile, Tyr and Thr residues.

## Orthologs
- N-alpha-acetyltransferase 60 (NAA60, K21121): human NAA60

## History
- EC 2.3.1.259 created 1989 as EC 2.3.1.88, part transferred 2016 to EC 2.3.1.259

## References
- Van Damme P et al. NatF contributes to an evolutionary shift in protein N-terminal acetylation and is important for normal chromosome segregation. PLoS Genet 7:e1002169 (2011) PMID:21750686
- Aksnes H et al. An organellar nalpha-acetyltransferase, naa60, acetylates cytosolic N termini of  transmembrane proteins and maintains Golgi integrity. Cell Rep 10:1362-74 (2015) PMID:25732826
